Compound: Coumaphos
KEGG compound C11025

Properties:
  Formula: C14H16ClO5PS
  Exact mass: 362.0145
  Mol weight: 362.77

Classification:
  Pesticides > Pesticides > Insecticides > Acaricides

Comment:
  Same as: D07750

Cross-references:
  CAS: 56-72-4
  PubChem: 13208
  ChEBI: 3903
  PDB-CCD: WZ0[PDBj]
  NIKKAJI: J4.573J
